PMID:31537781 Human annotation LN
Organism: Homo sapiens
Type: Gene Ontology causal activity model

Steps, upstream to downstream:
1. protein binding, enabled by TTC36 [physical interaction: PMID 31537781]
   input: HPD [PMID 31537781]
   occurs in: hepatocyte [PMID 31537781]

2. protein binding, enabled by STK33 [physical interaction: PMID 31537781]
   input: HPD [PMID 31537781]
   occurs in: hepatocyte [PMID 31537781]

3. activity of STK33 [direct assay: PMID 31537781]
   occurs in: hepatocyte [PMID 31537781]
   part of: negative regulation of protein polyubiquitination [PMID 31537781]

4. activity of STK33 [direct assay: PMID 31537781]
   occurs in: hepatocyte [PMID 31537781]
   part of: negative regulation of proteasomal ubiquitin-dependent protein catabolic process [PMID 31537781]

5. protein binding, enabled by PELI1 [physical interaction: PMID 31537781]
   input: HPD [PMID 31537781]
   occurs in: hepatocyte [PMID 31537781]

6. protein polyubiquitination
   input: HPD [PMID 31537781]
   occurs in: hepatocyte [PMID 31537781]
   is causally upstream of step 7 (ubiquitin-dependent protein catabolic process) [direct assay: PMID 31537781]

7. ubiquitin-dependent protein catabolic process
   input: HPD [PMID 31537781]

8. protein binding, enabled by HPD [physical interaction: PMID 31537781]
   input: TTC36 [PMID 31537781]

9. protein binding, enabled by HPD [physical interaction: PMID 31537781]
   input: STK33 [PMID 31537781]

10. protein binding, enabled by HPD [physical interaction: PMID 31537781]
   input: PELI1 [PMID 31537781]

11. activity of TTC36 [RNAi: PMID 31537781]
   is causally upstream of or within negative regulation of protein polyubiquitination [RNAi: PMID 31537781]

12. activity of TTC36 [direct assay: PMID 31537781]
   is causally upstream of or within step 13 (negative regulation of proteasomal ubiquitin-dependent protein catabolic process) [direct assay: PMID 31537781]

13. negative regulation of proteasomal ubiquitin-dependent protein catabolic process
   occurs in: hepatocyte [PMID 31537781]

14. activity of TTC36 [mutant phenotype: PMID 31537781]
   is causally upstream of or within negative regulation of protein binding [mutant phenotype: PMID 31537781]

15. protein serine/threonine kinase activity, enabled by STK33 [mutant phenotype: PMID 31537781]
   part of: peptidyl-threonine phosphorylation [PMID 31537781]

16. activity of TTC36 [mutant phenotype: PMID 31537781]
   is causally upstream of or within step 17 (negative regulation of protein binding) [mutant phenotype: PMID 31537781]

17. negative regulation of protein binding
   occurs in: hepatocyte [PMID 31537781]

18. activity of TTC36 [direct assay: PMID 31537781]
   is causally upstream of or within step 19 (negative regulation of peptidyl-threonine phosphorylation) [direct assay: PMID 31537781]

19. negative regulation of peptidyl-threonine phosphorylation
   occurs in: hepatocyte [PMID 31537781]

20. ubiquitin protein ligase activity, enabled by PELI1 [direct assay: PMID 31537781]
   part of: protein polyubiquitination [PMID 31537781]
Other statements:
- STK33
- TTC36
- hepatocyte
- molecular_function
- negative regulation of peptidyl-threonine phosphorylation
- negative regulation of proteasomal ubiquitin-dependent protein catabolic process
- negative regulation of protein binding
- negative regulation of protein polyubiquitination
- peptidyl-threonine phosphorylation
- protein serine/threonine kinase activity

Gene products: HPD, PELI1, STK33, TTC36